Deltex
Organism: Homo sapiens
Source: UniProt family, family

Members (5):
- DTX1, DTX2, DTX3, DTX3L, DTX4